Sply, Sphingosine-1-phosphate lyase (Drosophila melanogaster)

Lipid-related gene in the LIPID MAPS Proteome Database (LMP009178). Gene ID 46059. UniProt Q9V7Y2.

Synonyms: anon-WO0142479.5; CG8946; Dmel\CG8946; l(2)05091; spl; Spl; SPL; sply
Alternate names: CG8946-PA; CG8946-PB; Sphingosine-1-phosphate lyase; Sply-PA; Sply-PB; sphinganine-1-phosphate lyase; sphingosine-1-phosphate lyase
Map Location: 53F6-53F7
EC Number: 4.1.2.27
Catalytic Activity: Sphinganine 1-phosphate = phosphoethanolamine + palmitaldehyde.
Cofactor: Name=pyridoxal 5'-phosphate; Xref=ChEBI:CHEBI:597326; Evidence={ECO:0000250};
Function: Cleaves phosphorylated sphingoid bases (PSBs), such as sphingosine-1-phosphate, into fatty aldehydes and phosphoethanolamine. Sphingolipid catabolism is required for normal development including viability, reproduction and muscle development. {ECO:0000269 PubMed:12702658}.
Pathway: Lipid metabolism; sphingolipid metabolism.
Similarity: Belongs to the group II decarboxylase family. Sphingosine-1-phosphate lyase subfamily. {ECO:0000305}.
Subcellular Location: Endoplasmic reticulum membrane {ECO:0000250}; Single-pass type III membrane protein {ECO:0000250}.
Tissue Specificity: Localized to the developing gut primordium during embryogenesis. {ECO:0000269 PubMed:12702658}.
KEGG pathways: Metabolic pathways; Sphingolipid metabolism
Reactome pathways: Sphingolipid de novo biosynthesis
GO function: carboxy-lyase activity (IEA); pyridoxal phosphate binding (IEA); sphinganine-1-phosphate aldolase activity (IDA)
GO process: carboxylic acid metabolic process (IEA); lateral inhibition (IMP); multicellular organismal development (IEA); sphingolipid catabolic process (IMP)
GO component: endoplasmic reticulum (IEA); integral component of membrane (IEA)
Domains: Pyridoxal phosphate-dependent decarboxylase; Pyridoxal phosphate-dependent transferase; Pyridoxal phosphate-dependent transferase, major region, subdomain 1